MNXR203877: reaction in the MetaNetX namespace

Reaction: 1-hydroxy S-ibuprofen-glucuronide [side 1] + H(+) [side 1] + ADP [side 1] + phosphate [side 1] = 1-hydroxy S-ibuprofen-glucuronide [side 2] + ATP [side 1] + H2O [side 1]
Mass and charge balanced. Transport between compartments.
Compounds:
- 1-hydroxy S-ibuprofen-glucuronide (MNXM1560251; vmhM:1hibupglu_S), C19H25O9, charge -1, SMILES CC(C(=O)OC1OC(C(=O)[O-])C(O)C(O)C1O)C1=CC=C(C(O)C(C)C)C=C1
- H(+) (MNXM1; mnx:PROTON), H, charge 1, SMILES [H+]
- ADP (MNXM40333; chebi:456216), C10H12N5O10P2, charge -3, SMILES NC1=NC=NC2=C1N=CN2[C@@H]1O[C@H](COP(=O)([O-])OP(=O)([O-])[O-])[C@@H](O)[C@H]1O
- phosphate (MNXM9; chebi:43474), HO4P, charge -2, SMILES [H]OP(=O)([O-])[O-]
- ATP (MNXM3; chebi:30616), C10H12N5O13P3, charge -4, SMILES NC1=NC=NC2=C1N=CN2[C@@H]1O[C@H](COP(=O)([O-])OP(=O)([O-])OP(=O)([O-])[O-])[C@@H](O)[C@H]1O
- H2O (WATER; mnx:WATER), H2O, charge 0, SMILES [H]O[H]

The same reaction in each source database:
- VMH 1HIBUPGLU_Sabc: Water [cytosol] + 1-hydroxy S-ibuprofen-glucuronide [extracellular] + ATP [cytosol] => h [cytosol] + 1-hydroxy S-ibuprofen-glucuronide [cytosol] + ADP [cytosol] + hydrogenphosphate [cytosol]
